Pathway figure: Young plasma reverses anesthesia and surgery-induced cognitive impairment in aged rats by modulating hippocampal synaptic plasticity
Paper: Young plasma reverses anesthesia and surgery-induced cognitive impairment in aged rats by modulating hippocampal synaptic plasticity. Yanan Li, et al. Front Aging Neurosci. 2022;14:996223. PMC9485610, F9
Automatic matches of the figure's words to Homo sapiens gene names (unchecked): NTRK2, EPHB2, MAPK1, MAPK3, CREB1, CREB3, CREB5, CREB3L1, CREB3L2, CREB3L3, CREB3L4, CREM, ATF1, ATF2, GAP43, SYP, DLG4

Caption: Schematic diagram of the neuroprotective effect of young plasma (Drawn by Figdraw platform, ID:WARIWa686f). Young plasma improves synaptic plasticity by activating TrkB/ERK/CREB signaling pathway, thereby inhibiting cognitive impairment caused by surgery and anesthesia.
